MNXR108969: CMP-N-acetylneuraminate:alpha-N-acetylneuraminyl-2,3-beta-D-galactoside alpha-2,8-N-acetylneuraminyltransferase

Reaction: CMP (MNXM1103302) + an N-acetyl-alpha-neuraminyl-(2->8)-N-acetyl-alpha-neuraminyl-(2->3)-beta-D-galactosyl derivative (MNXM736253) = CMP-N-acetyl-beta-neuraminate (MNXM1103953) + an N-acetyl-alpha-neuraminyl-(2->3)-beta-D-galactosyl derivative (MNXM735283)
Not balanced or not checked.
Compounds:
- CMP (MNXM1103302; chebi:60377), C9H12N3O8P, charge -2, SMILES NC1=NC(=O)N([C@@H]2O[C@H](COP(=O)([O-])[O-])[C@@H](O)[C@H]2O)C=C1
- an N-acetyl-alpha-neuraminyl-(2->8)-N-acetyl-alpha-neuraminyl-(2->3)-beta-D-galactosyl derivative (MNXM736253; chebi:140309), C28H43N2O22*, charge -2, SMILES [*]O[C@@H]1O[C@H](CO)[C@H](O)[C@H](O[C@]2(C(=O)[O-])C[C@H](O)[C@@H](NC(C)=O)[C@H]([C@H](O)[C@@H](CO)O[C@]3(C(=O)[O-])C[C@H](O)[C@@H](NC(C)=O)[C@H]([C@H](O)[C@H](O)CO)O3)O2)[C@H]1O
- CMP-N-acetyl-beta-neuraminate (MNXM1103953; chebi:57812), C20H29N4O16P, charge -2, SMILES CC(=O)N[C@H]1[C@H]([C@H](O)[C@H](O)CO)O[C@](OP(=O)([O-])OC[C@H]2O[C@@H](N3C=CC(N)=NC3=O)[C@H](O)[C@@H]2O)(C(=O)[O-])C[C@@H]1O
- an N-acetyl-alpha-neuraminyl-(2->3)-beta-D-galactosyl derivative (MNXM735283; chebi:140308), C17H27NO14*, charge -1, SMILES [*]O[C@@H]1O[C@H](CO)[C@H](O)[C@H](O[C@]2(C(=O)[O-])C[C@H](O)[C@@H](NC(C)=O)[C@H]([C@H](O)[C@H](O)CO)O2)[C@H]1O
EC numbers: 2.4.3.8 (alpha-N-acetylneuraminate alpha-2,8-sialyltransferase); 2.4.99.8 (Transferred entry: 2.4.3.8)

The same reaction in each source database:
- KEGG R04564 (CMP-N-acetylneuraminate:alpha-N-acetylneuraminyl-2,3-beta-D-galactoside alpha-2,8-N-acetylneuraminyltransferase): CMP-N-acetylneuraminate + alpha-N-Acetylneuraminyl-2,3-beta-D-galactosyl-R <=> CMP + alpha-N-Acetylneuraminyl-2,8-alpha-N-acetylneuraminyl-2,3-beta-D-galactosyl-R
- MetaCyc 2.4.99.8-RXN: CMP-N-acetyl-beta-neuraminate + an N-acetyl-alpha-neuraminyl-(2->3)-beta-D-galactosyl-R => an N-acetyl-alpha-neuraminyl-(2->8)-N-acetyl-alpha-neuraminyl-(2->3)-beta-D-galactosyl-R + CMP + H+
- Rhea 19313: an N-acetyl-alpha-neuraminyl-(2->3)-beta-D-galactosyl derivative + CMP-N-acetyl-beta-neuraminate = an N-acetyl-alpha-neuraminyl-(2->8)-N-acetyl-alpha-neuraminyl-(2->3)-beta-D-galactosyl derivative + CMP + H(+)
- ModelSEED rxn06728 (CMP-N-acetylneuraminate:alpha-N-acetylneuraminyl-2,3-beta-D-galactoside alpha-2,8-N-acetylneuraminyltransferase; CMP-N-acetylneuraminate:alpha-N-acetylneuraminyl-(2->3)-beta-D-galactoside alpha-(2->8)-N-acetylneuraminyltransferase; CMP-N-acetylneuraminate:alpha-N-acetylneuraminyl-2,3-beta-D-; CMP-NeuAc:LM1(alpha2-8) sialyltranferase; GD3 synthase; R04564; SAT-2; alpha-2,8-sialyltransferase; alpha-N-acetylneuraminate alpha-2,8-sialyltransferase; cytidine monophosphoacetylneuraminate-ganglioside GM3; galactoside alpha-2,8-N-acetylneuraminyltransferase; ganglioside GD3 synthase; ganglioside GD3 synthetase sialyltransferase): CMP-N-acetylneuraminate + alpha-N-Acetylneuraminyl-2,3-beta-D-galactosyl-R = CMP + H+ + alpha-N-Acetylneuraminyl-2,8-alpha-N-acetylneuraminyl-2,3-beta-D- galactosyl-R
